The biosynthetic pathway of okaramine D
Recent Examples of α-Ketoglutarate-Dependent Mononuclear Non-Haem Iron Enzymes in Natural Product Biosyntheses. Shu-Shan Gao, et al. Nat Prod Rep. 2018 Aug 15;35(8):792-837. PMC6093783, F25

The biosynthetic pathway of okaramine D. Okaramine A 225 can be converted to 12-deshydroxyl okaramine E 226 and okaramine 227 by OkaE-catalysis via radical intermediates.
